Lactate metabolism changes under physiological and septic conditions
Lactate metabolic reprogramming and histone lactylation modification in sepsis. Ji Zhang, et al. Int J Biol Sci. 2025;21(11). PMC12374839, F1

Lactate metabolism changes under physiological and septic conditions. Alterations in lactate metabolism occur in both physiological and pathological contexts, giving rise to diverse biological effects. (Left) Under physiological conditions, lactate serves as an important "fuel" that not only acts as a signaling molecule to regulate downstream pathways but also regulates gene expression and protein function through lactylation modifications. The lactate shuttle facilitates the flow of energy between cells and promotes intercellular communication, as seen in processes like the Cori Cycle and the astrocyte-neuron lactate shuttle. (Right) In septic conditions, factors such as hypoxia, drugs, and cytokines promote glycolysis and metabolic reprogramming, leading to increased lactate production, thereby exacerbating cellular damage. Furthermore, multiple organ dysfunction increases lactate production and reduces lactate clearance, further intensifying lactate acidosis. *Created with BioRender.com. Abbreviations: MCT: Monocarboxylate Transporter; GLUT: Glucose Transporter; FAT:; Fatty Acid Transporter; FFA: Free Fatty Acid; Glu: Glucose; Gln: Glutamine; CPCR: Cytokine Production and C-Reactive Protein; TLR: Toll-Like Receptor; CREM: cAMP Response Element Modulator; LDH: Lactate Dehydrogenase; OXPHOS: Oxidative Phosphorylation

Possible Homo sapiens genes, matched automatically to the figure's text: CREM, MPC1, MAVS, RIGI
